Ippk, inositol 1,3,4,5,6-pentakisphosphate 2-kinase (Mus musculus)
============================================================

Lipid-related gene in the LIPID MAPS Proteome Database (LMP006027). Gene ID 75678. UniProt Q6P1C1.

Synonyms: 1810043M15Rik; InsP6
Alternate names: inositol-pentakisphosphate 2-kinase; insP5 2-kinase; ins(1,3,4,5,6)P5 2-kinase
Map Location: 13 A5 13
EC Number: 2.7.1.158
Catalytic Activity: ATP + 1D-myo-inositol 1,3,4,5,6- pentakisphosphate = ADP + 1D-myo-inositol hexakisphosphate.
Disruption Phenotype: Death during ermbryogenesis before 8.5 dpc, suggesting that InsP6 is required for yolk sac function and development. {ECO:0000269 PubMed:15939868}.
Function: Phosphorylates Ins(1,3,4,5,6)P5 at position 2 to form Ins(1,2,3,4,5,6)P6 (InsP6 or phytate). InsP6 is involved in many processes such as mRNA export, non-homologous end-joining, endocytosis, ion channel regulation. It also protects cells from TNF-alpha-induced apoptosis. {ECO:0000269 PubMed:15939868}.
Similarity: Belongs to the IPK1 type 2 family. {ECO:0000305}.
Subcellular Location: Cytoplasm {ECO:0000250}. Nucleus {ECO:0000250}.
Tissue Specificity: In brain, it is expressed throughout the hippocampus (CA1, CA2, CA3 and dentate gyrus), inner layers of the cerebral cortex, and Purkinje cells of the cerebellum. In heart, it is expressed in cardiomyocytes but not in interstitial cells, blood vessels, or valves. Also expressed in testis. {ECO:0000269 PubMed:15939868}.
KEGG pathways: Inositol phosphate metabolism; Metabolic pathways
Reactome pathways: Synthesis of IPs in the nucleus; Synthesis of pyrophosphates in the cytosol
GO function: ATP binding (IEA); inositol pentakisphosphate 2-kinase activity (ISS)
GO process: inositol phosphorylation (ISS)
GO component: cytoplasm (IEA); nucleus (IEA)
Domains: Inositol-pentakisphosphate 2-kinase